Pathway: Calvin cycle
Organism: Nostoc punctiforme (strain ATCC 29133 / PCC 73102)

Class: Carbohydrate biosynthesis

Member: Fructose-1,6-bisphosphatase class 1, gene fbp (Npun_F4023), UniProt P48847, EC 3.1.3.11
  beta-D-fructose 1,6-bisphosphate + H2O = beta-D-fructose 6-phosphate + phosphate [RHEA:11064]
  Cofactors: Mg(2+)
  Location: Cytoplasm
  Evidence for the pathway: by sequence model
